Candidate Homo sapiens genes, from OCR of the figure and alias matching: SELENOI, MLYCD

Caption: MLYCD suppression is predicted to divert the accumulated malonyl-CoA to fatty acid biosynthesis, increasing the demand of cells for reducing power. The latter is generated by the oxidative branch of the pentose phosphate pathway, overall leading to increased oxidative stress. Green/red arrows represent increased/decreased flux, respectively.DOI: http://dx.doi.org/10.7554/eLife.03641.015
Paper: Phenotype-based cell-specific metabolic modeling reveals metabolic liabilities of cancer. Keren Yizhak, et al. eLife. 2014;3:e03641. PMC4238051, SF5_5
Pathway figure: A schematic description of the metabolic changes following MLYCD knock down
